A KEGG ortholog group

[Pathways]
* MAPK signaling pathway (map04010)
* Calcium signaling pathway (map04020)
* Circadian entrainment (map04713)
* map04900 (map04900)
* Aldosterone synthesis and secretion (map04925)
* Cortisol synthesis and secretion (map04927)
* GnRH secretion (map04929)
* Type II diabetes mellitus (map04930)
* Cushing syndrome (map04934)

[Diseases]
* Spinocerebellar ataxia (SCA) (H00063)

[Functional classification]
* KEGG Orthology (KO) > Brite Hierarchies > Protein families: signaling and cellular processes > Ion channels
* Ion channels > Voltage-gated cation channels > Calcium channel, voltage-gated (Cav)

The ortholog described above: voltage-dependent calcium channel T type alpha-1G
KEGG ortholog K04854
Symbol: CACNA1G, CAV3.1

[Genes in model organisms]
* Homo sapiens (human): CACNA1G
* Mus musculus (house mouse): Cacna1g
* Drosophila melanogaster (fruit fly): Ca-alpha1T
* Caenorhabditis elegans (nematode): cca-1
* Rattus norvegicus (rat): Cacna1g
* Danio rerio (zebrafish): cacna1g

[Cross-references]
* GO: 0005245
* TC: 1.A.1.11.12 1.A.1.11.28

[References]
* Emerick MC et al. Profiling the array of Ca(v)3.1 variants from the human T-type calcium channel gene CACNA1G: alternative structures, developmental expression, and biophysical variations. Proteins 64:320-42 (2006) doi:10.1002/prot.20877
* Toyota M et al. Inactivation of CACNA1G, a T-type calcium channel gene, by aberrant methylation of its 5' CpG island in human tumors. Cancer Res 59:4535-41 (1999)
